Relations of Homo sapiens MIR6854 in Comparative Toxicogenomics Database, through Pathway Commons

MIR6854 is affected by sodium arsenite [PMID 34032870].